# protein serine kinase H
KEGG ortholog K08808
Symbol: PSKH
EC: 2.7.11.1

Diseases
- Progressive familial intrahepatic cholestasis (H00624)

Functional classification
- KEGG Orthology (KO) > Brite Hierarchies > Protein families: metabolism > Protein kinases
- Enzymes > 2. Transferases > 2.7  Transferring phosphorus-containing groups > 2.7.11  Protein-serine/threonine kinases > 2.7.11.1  non-specific serine/threonine protein kinase
- Protein kinases > Serine/threonine kinases: CAMK group > PSK family

Genes in model organisms
- Homo sapiens (human): PSKH1, PSKH2
- Mus musculus (house mouse): Pskh1
- Caenorhabditis elegans (nematode): R06A10.4
- Danio rerio (zebrafish): pskh1, si:ch211-27e6.1

References
- Amarzguioui M et al. Secondary structure prediction and in vitro accessibility of mRNA as tools in the selection of target sites for ribozymes. Nucleic Acids Res 28:4113-24 (2000) doi:10.1093/nar/28.21.4113
- Brede G et al. PSKH1, a novel splice factor compartment-associated serine kinase. Nucleic Acids Res 30:5301-9 (2002) doi:10.1093/nar/gkf648
